A biochemical reaction

Equation
(S)-N-Methylcoclaurine + (R)-N-Methylcoclaurine + [Reduced NADPH---hemoprotein reductase] + Oxygen <=> Berbamunine + [Oxidized NADPH---hemoprotein reductase] + 2 H2O

Compounds
  H2O (C00001, H2O)
  Oxygen (C00007, O2)
  [Reduced NADPH---hemoprotein reductase] (C03024)
  [Oxidized NADPH---hemoprotein reductase] (C03161)
  (S)-N-Methylcoclaurine (C05176, C18H21NO3)
  Berbamunine (C05177, C36H40N2O6)
  (R)-N-Methylcoclaurine (C05243, C18H21NO3)

Substrate-product pairs
  (S)-N-Methylcoclaurine / Berbamunine (RC00878)
  Berbamunine / (R)-N-Methylcoclaurine (RC01199)

Pathways
  Isoquinoline alkaloid biosynthesis (map00950)
  Biosynthesis of secondary metabolites (map01110)

This reaction is (S)-N-methylcoclaurine,[reduced NADPH---hemoprotein reductase]:oxygen oxidoreductase (C-O phenol-coupling).
KEGG reaction R04694

Enzymes
  1.14.21.4 Transferred to (EC 1.14.19.66)

Orthologs
  berbamunine synthase (CYP80A1, K13387)

Cross-references
  RHEA: 23579
